Conceivable transforming growth factor (TGF)B1-initiated cellular events leading to myofibroblast activation and extracellular matrix (ECM) synthesis culminating into renal fibrosis
Hierarchy of molecules in TGF-β1 signaling relevant to myofibroblast activation and renal fibrosis. Ming Zhan, et al. Am J Physiol Renal Physiol. 2014 Aug 15;307(4):F385-F387. PMC4137134, F1

Conceivable transforming growth factor (TGF)-β1-initiated cellular events leading to myofibroblast activation and extracellular matrix (ECM) synthesis culminating into renal fibrosis. In the canonical pathway, phosphorylated Smad3 interacts with Smad4, and the complex translocates into the nucleus to initiate the transcription of the targeted genes. Smad3 can also modulate Nox4 to generate ROS, which can activate the MEK/ERK1/2 pathway. Finally, TGF-β1 can modulate Rho/Rho kinase (ROCK) activities to increase the expression of Nox4, which is further enhanced by polymerase (DNA-directed) δ-interacting protein 2 (Poldip2), and the interaction of NOX4:Polydip2 leads to the modulation of various cellular processes as well as excessive generation of ROS. The latter putative second messengers lead to activation of the ERK1/2 pathway, myofibroblast differentiation, and aberrant synthesis of ECM proteins. The existence of the latter transduction pathway (Rho/ROCK/Poldip2/Nox4/MEK/ERK1/2) is underscored in a study by Manickam et al. (). TGF-βR, TGF-β receptor [types I–III (RI–RIII)]; GEF, guanine nucleotide exchange factor; α-SMA, α-smooth muscle actin; CTGF, connective tissue growth factor.

Automatic matches of the figure's words to Homo sapiens gene names (unchecked): RHO, SMAD3, SMAD6, SMAD7, POLDIP2, SMAD4, NOX4
